A KEGG ortholog group

This ortholog is questin hydroquinone dioxygenase.
KEGG ortholog K28760
Symbol: gedK
EC: 1.13.11.96
